CDP-diacylglycerol biosynthesis I

Organism: Escherichia coli K-12 MG1655
Source: EcoCyc 27.1

Steps:
1. NAD(P)H + glycerone phosphate + H+ => NAD(P)+ + sn-glycerol 3-phosphate (EC 1.1.1.94; GLYC3PDEHYDROGBIOSYN-RXN)
   enzyme: glycerol-3-phosphate dehydrogenase, encoded by gpsA (b3608); inhibited by palmitoyl-CoA (noncompetitive), a long-chain acyl-CoA, sn-glycerol 3-phosphate (competitive), sn-glycerol 3-phosphate, palmitoyl-CoA; Km NADPH 3.4 µM, glycerone phosphate 180 µM, sn-glycerol 3-phosphate 30 µM, NADP+ 165 µM; evidence: experimental, PMID 4914567, 355254, 28326, 368067, 6985897, 6767719. Note: The enzyme was initially purified from E. coli B [PMID 4389388].  Glycerol phosphate is a competitive inhibitor with respect to dihydroxyacetone phosphate [PMID 28326].
2. an acyl-CoA + sn-glycerol 3-phosphate => a 1-acyl-sn-glycerol-3-phosphate + coenzyme A (EC 2.3.1.15; RXN-1381)
   enzyme: acyl-CoA:sn-glycerol-3-phosphate 1-O-acyltransferase, encoded by plsB (b4041); activated by Mg2+, spermidine; inhibited by coenzyme A, phenylglyoxal, phosphate (competitive), ethyleneglycol-P (mixed), 1,3-propanediol-P (mixed), L-glyceraldehyde 3-phosphate (competitive), DL-glyceraldehyde-3-phosphate (mixed), glycerone phosphate (mixed), ACP-MONOMER, diacetyl, 3,4,-dihydroxybutylphosphonate (mixed), 3,4,-dihydroxybutylphosphonate, 1,3-propanediol-P, ethyleneglycol-P, glycerone phosphate, DL-glyceraldehyde-3-phosphate; evidence: experimental, PMID 7026564. Note: The apparent Km value for sn-glycerol-3-phosphate was 150 μM using either palmitoyl-CoA or palmitoyl-ACP as acyl donor. Lower apparent Km values and higher Vmax values were found for thioesters of saturated fatty acids than for thioesters of unsaturated fatty acids [PMID 7026564].
3. an acyl-CoA + a 1-acyl-sn-glycerol-3-phosphate => coenzyme A + a 1,2-diacyl-sn-glycerol-3-phosphate (EC 2.3.1.51; RXN-1623)
   enzyme: acyl-CoA:1-acyl-sn-glycerol-3-phosphate 2-O-acyltransferase, encoded by plsC (b3018); inhibited by an apo-[acp]; evidence: experimental, PMID 7005223, 2211622, 6351928, 3056107, 9514885, 24879803, 27711229
4. CTP + a 1,2-diacyl-sn-glycerol-3-phosphate + H+ => diphosphate + a CDP-diacylglycerol (EC 2.7.7.41; CDPDIGLYSYN-RXN)
   enzyme: CTP:phosphatidate cytidyltransferase, encoded by cdsA (b0175); evidence: experimental, PMID 30751, 2995359

Genes (4): gpsA, plsB, plsC, cdsA

Identifier: PWY-5667
Synonyms: CDP-diacylglycerol biosynthesis
Pathway class: CDP-diacylglycerol Biosynthesis
Part of: superpathway of phospholipid biosynthesis III (E. coli)
Linked pathways: a CDP-diacylglycerol -> cardiolipin biosynthesis III -> cardiolipin biosynthesis I -> phosphatidylserine and phosphatidylethanolamine biosynthesis I; glycerone phosphate -> glycolysis I (from glucose 6-phosphate)
Evidence: experimental
References: PMID 23500459

Summary:
General Background

Phospholipids are important components of the inner and outer membranes of E. coli. Most phospholipids are phosphoglycerides. The simplest phosphoglycerides, which are known as a 1,2-diacyl-sn-glycerol-3-phosphate (a phosphatidate), are composed of a glycerol molecule attached to two fatty acids and one phosphate group. The carboxyl group of each fatty acid is esterified to the hydroxyl groups on C-1 and C-2 of the glycerol molecule, while the phosphate group is attached to C-3 by an ester link.

Most of the fatty acids of E. coli are contained in phospholipids. The three main phospholipids of E. coli are phosphatidylethanolamine, phosphatidylglycerol and cardiolipin. Phosphatidylethanolamine comprises about 75% of the total phospholipid, with the latter two varying as to growth phase. Trace amounts of other phospholipids including monoacylphosphatidylglycerol and phosphatidylserine are also present.

The fatty acid composition of E. coli phospholipids consists of palmitate, myristate, palmitoleate, and cis-vaccenate, with trace amounts of laurate, stearate, and cis-7-tetradecenoate. The proportions depend upon both growth phase and temperature. The proportion of unsaturated fatty acids rises with decreasing temperature, which is thought to maintain membrane fluidity.

Following the synthesis of the fatty acid components of phospholipids (see pathways under class Fatty Acid Biosynthesis), they are transferred to a phosphorylated glycerol molecule (sn-glycerol 3-phosphate). The resulting 1,2-diacyl-sn-glycerol-3-phosphate is then converted to its activated derivative a CDP-diacylglycerol. Following activation, it can then be modified to form other phsophoglycerides as shown in the pathway links.

About This Pathway

This pathway describes the biosynthesis of a CDP-diacylglycerol utilizing the PlsB and PlsC enzymes. It is found in some Gram-negative bacteria, primarily the Gammaproteobacteria, including E. coli. When cells are grown on carbon sources other than glycerol, the first step of phospholipid biosynthesis is the NADH-dependent reduction of dihydroxyacetone phosphate (a glycolytic intermediate) to sn-glycerol-3-phosphate (G3P) catalyzed by glycerol-3-phosphate dehydrogenase, biosynthetic. The enzyme is feedback-regulated by G3P which maintains a constant intracellular concentration of this metabolite [PMID 6985897]. When cells are grown on glycerol, glycerol kinase can produce G3P.

The production of the intermediate 1-acyl-sn-glycerol-3-phosphate is catalyzed by membrane-bound PlsB (glycerol-3-phosphate 1-O-acyltransferase). It transfers fatty acids to position 1 of G3P, producing a 1-acyl-sn-glycerol-3-phosphate. PlsB enzymes can utilize either an acyl-[acp] (see pathway CDP-diacylglycerol biosynthesis II) or an acyl-CoA thioester (this pathway) as the acyl donor. E. coli can convert exogenous fatty acids into acyl-CoAs via FadD (long-chain-fatty-acid—CoA ligase) [PMID 6355102], which are also substrates for PlsB and PlsC.

The addition of the second fatty acid acyl moiety at position 2 of G3P is catalyzed by PlsC (1-acylglycerol-3-phosphate O-acyltransferase PlsC), producing a 1,2-diacyl-sn-glycerol-3-phosphate (a phosphatidate). This enzyme is universally expressed in all bacteria. As in the case of PlsB, it can utilize either an acyl-[acp] or a long-chain acyl-CoA thioester as the acyl donor.

The a 1,2-diacyl-sn-glycerol-3-phosphate formed by PlsC is then converted to its activated form a CDP-diacylglycerol. This compound is an intermediate in the biosynthesis of all membrane phospholipids (as indicated in the pathway links and superpathway superpathway of phospholipid biosynthesis III (E. coli)).

It should be noted that most bacteria utilize a different route for the synthesis of 1-acyl-sn-glycerol-3-phosphate that involves genes plsX and plsY, as described in MetaCyc pathway CDP-diacylglycerol biosynthesis III [PMID 16949372]. Although E. coli retains genes plsX and plsY (plsY), plsB is used to synthesize 1-acyl-sn-glycerol-3-phosphate [PMID 17645809].

Reviews: [PMID 23500459], and Cronan, J.E. Jr., and C.O. Rock (2008) "Biosynthesis of Membrane Lipids" EcoSal 3.6.4
